A KEGG ortholog group

## Pathways
Signaling pathways regulating pluripotency of stem cells (map04550)
Proteoglycans in cancer (map05205)

## Functional classification
KEGG Orthology (KO) > Brite Hierarchies > Protein families: genetic information processing > Transcription factors
Transcription factors > Eukaryotic type > Helix-turn-helix > Homeo domain ANTP: NKL

The ortholog described above: homeobox protein Nanog
KEGG ortholog K10164
Symbol: NANOG

## Genes in model organisms
Homo sapiens (human): NANOGP8, NANOG
Mus musculus (house mouse): Nanog
Rattus norvegicus (rat): Nanog

## References
Kim JS et al. Identification and functional characterization of an alternative splice variant within the fourth exon of human nanog. Exp Mol Med 37:601-7 (2005) doi:10.1038/emm.2005.73
